Category: Transmembrane guanylyl cyclases
Organism: Homo sapiens
Source: scConnect, family

Members (6):
- GUCY2C, GUCY2D, GUCY2F, NPR1, NPR2, NPR3